EC 4.4.1.21: S-ribosylhomocysteine lyase

Reaction catalysed:
- S-(5-deoxy-D-ribos-5-yl)-L-homocysteine = (S)-4,5-dihydroxypentane-2,3-dione + L-homocysteine
Other names: S-ribosylhomocysteinase
Comments:
- The 4,5-dihydroxypentan-2,3-dione formed spontaneously cyclizes and combines with borate to form an autoinducer (AI-2) in the bacterial quorum-sensing mechanism, which is used by many bacteria to control gene expression in response to cell density.
- Formerly EC 3.2.1.148 and EC 3.3.1.3.
Class: Lyases (EC 4.-.-.-) > Carbon-sulfur lyases (EC 4.4.-.-) > Carbon-sulfur lyases (EC 4.4.1.-)
Rhea reactions: S-(5-deoxy-D-ribos-5-yl)-L-homocysteine = (S)-4,5-dihydroxypentane-2,3-dione + L-homocysteine (RHEA:17753)
Cofactors recorded on its proteins: Fe cation (288)

Swiss-Prot proteins (288 in 287 organisms):
- Actinobacillus pleuropneumoniae serotype 3 (strain JL03): luxS (B0BQF0)
- Actinobacillus pleuropneumoniae serotype 5b (strain L20): luxS (A3N1L8)
- Actinobacillus pleuropneumoniae serotype 7 (strain AP76): luxS (B3H1Y9)
- Actinobacillus succinogenes (strain ATCC 55618 / DSM 22257 / CCUG 43843 / 130Z): luxS (A6VM61)
- Aeromonas hydrophila subsp. hydrophila (strain ATCC 7966 / DSM 30187 / BCRC 13018 / CCUG 14551 / JCM 1027 / KCTC 2358 / NCIMB 9240 / NCTC 8049): luxS (A0KG57)
- Aeromonas salmonicida (strain A449): luxS (A4SIY8)
- Aliarcobacter butzleri (strain RM4018) (Arcobacter butzleri): luxS (A8ER22)
- Aliivibrio fischeri (strain MJ11) (Vibrio fischeri): luxS (B5FAE1)
- Aliivibrio salmonicida (strain LFI1238) (Vibrio salmonicida (strain LFI1238)): luxS (B6EGB5)
- Bacillus anthracis: luxS (Q81KF3)
- Bacillus anthracis (strain A0248): luxS (C3PCE7)
- Bacillus anthracis (strain CDC 684 / NRRL 3495): luxS (C3LB27)
- Bacillus cereus (strain 03BB102): luxS (C1EW66)
- Bacillus cereus (strain AH187): luxS (B7HTQ2)
- Bacillus cereus (strain AH820): luxS (B7JT57)
- Bacillus cereus (strain ATCC 10987 / NRS 248): luxS (Q72YS4)
- Bacillus cereus (strain ATCC 14579 / DSM 31 / CCUG 7414 / JCM 2152 / NBRC 15305 / NCIMB 9373 / NCTC 2599 / NRRL B-3711): luxS (Q816N5)
- Bacillus cereus (strain B4264): luxS (B7H9G6)
- Bacillus cereus (strain G9842): luxS (B7ILV4)
- Bacillus cereus (strain Q1): luxS (B9J289)
- Bacillus cereus (strain ZK / E33L): luxS (Q632P8)
- Bacillus cytotoxicus (strain DSM 22905 / CIP 110041 / 391-98 / NVH 391-98): luxS (A7GU63)
- Bacillus licheniformis (strain ATCC 14580 / DSM 13 / JCM 2505 / CCUG 7422 / NBRC 12200 / NCIMB 9375 / NCTC 10341 / NRRL NRS-1264 / Gibson 46): luxS (Q65FU5)
- Bacillus mycoides (strain KBAB4) (Bacillus weihenstephanensis): luxS (A9VLF6)
- Bacillus pumilus (strain SAFR-032): luxS (A8FGJ6)
- Bacillus subtilis (strain 168): luxS (O34667)
- Bacillus thuringiensis (strain Al Hakam): luxS (A0RK18)
- Bacillus thuringiensis subsp. konkukian (strain 97-27): luxS (Q6HC89)
- Bacillus velezensis (strain DSM 23117 / BGSC 10A6 / LMG 26770 / FZB42) (Bacillus amyloliquefaciens subsp. plantarum): luxS (A7Z800)
- Bifidobacterium adolescentis (strain ATCC 15703 / DSM 20083 / NCTC 11814 / E194a): luxS (A1A0P1)
- Bifidobacterium longum (strain DJO10A): luxS (B3DT87)
- Bifidobacterium longum (strain NCC 2705): luxS (Q8G568)
- Bifidobacterium longum subsp. infantis (strain ATCC 15697 / DSM 20088 / JCM 1222 / NCTC 11817 / S12): luxS (B7GUC1)
- Borrelia garinii subsp. bavariensis (strain ATCC BAA-2496 / DSM 23469 / PBi) (Borreliella bavariensis): luxS (Q661P2)
- Borreliella afzelii (strain PKo) (Borrelia afzelii): luxS (Q0SND6)
- Borreliella burgdorferi (strain ATCC 35210 / DSM 4680 / CIP 102532 / B31) (Borrelia burgdorferi): luxS (O50164)
- Borreliella burgdorferi (strain ZS7) (Borrelia burgdorferi): luxS (B7J1U9)
- Campylobacter concisus (strain 13826): luxS (A7ZGE2)
- Campylobacter curvus (strain 525.92): luxS (A7GWQ0)
- Campylobacter fetus subsp. fetus (strain 82-40): luxS (A0RM88)
- Campylobacter hominis (strain ATCC BAA-381 / DSM 21671 / CCUG 45161 / LMG 19568 / NCTC 13146 / CH001A): luxS (A7I0U3)
- Campylobacter jejuni (strain RM1221): luxS (Q5HTR6)
- Campylobacter jejuni subsp. doylei (strain ATCC BAA-1458 / RM4099 / 269.97): luxS (A7H2H9)
- Campylobacter jejuni subsp. jejuni serotype O:2 (strain ATCC 700819 / NCTC 11168): luxS (Q9PN97)
- Campylobacter jejuni subsp. jejuni serotype O:23/36 (strain 81-176): luxS (Q3I354)
- Campylobacter jejuni subsp. jejuni serotype O:6 (strain 81116 / NCTC 11828): luxS (A8FMQ4)
- Chromohalobacter israelensis (strain ATCC BAA-138 / DSM 3043 / CIP 106854 / NCIMB 13768 / 1H11) (Chromohalobacter salexigens): luxS (Q1QVV8)
- Citrobacter koseri (strain ATCC BAA-895 / CDC 4225-83 / SGSC4696): luxS (A8ANP5)
- Clostridioides difficile (strain 630) (Peptoclostridium difficile): luxS (Q181K1)
- Clostridium acetobutylicum (strain ATCC 824 / DSM 792 / JCM 1419 / IAM 19013 / LMG 5710 / NBRC 13948 / NRRL B-527 / VKM B-1787 / 2291 / W): luxS (Q97F13)
- Clostridium beijerinckii (strain ATCC 51743 / NCIMB 8052) (Clostridium acetobutylicum): luxS (A6LST9)
- Clostridium botulinum (strain Alaska E43 / Type E3): luxS (B2UWX8)
- Clostridium perfringens (strain 13 / Type A): luxS (Q9XDU6)
- Clostridium perfringens (strain ATCC 13124 / DSM 756 / JCM 1290 / NCIMB 6125 / NCTC 8237 / Type A): luxS (Q0TUQ5)
- Clostridium perfringens (strain SM101 / Type A): luxS (Q0SWJ6)
- Cronobacter sakazakii (strain ATCC BAA-894) (Enterobacter sakazakii): luxS (A7MJ28)
- Cutibacterium acnes (strain DSM 16379 / KPA171202) (Propionibacterium acnes): luxS (Q6AAL4)
- Deinococcus deserti (strain DSM 17065 / CIP 109153 / LMG 22923 / VCD115): luxS (C1CYB4)
- Deinococcus geothermalis (strain DSM 11300 / CIP 105573 / AG-3a): luxS (Q1IW42)
- Deinococcus radiodurans (strain ATCC 13939 / DSM 20539 / JCM 16871 / CCUG 27074 / LMG 4051 / NBRC 15346 / NCIMB 9279 / VKM B-1422 / R1): luxS (Q9RRU8)
- Desulfotalea psychrophila (strain LSv54 / DSM 12343): luxS (Q6AQW6)
- Dichelobacter nodosus (strain VCS1703A): luxS (A5EVY3)
- Edwardsiella ictaluri (strain 93-146): luxS (C5BGG6)
- Enterobacter sp. (strain 638): luxS (A4WDQ1)
- Enterococcus faecalis (strain ATCC 700802 / V583): luxS (Q836D3)
- Escherichia coli (strain 55989 / EAEC): luxS (B7LEA1)
- Escherichia coli (strain ATCC 8739 / DSM 1576 / NBRC 3972 / NCIMB 8545 / WDCM 00012 / Crooks): luxS (B1IUY7)
- Escherichia coli (strain K12 / DH10B): luxS (B1XCM0)
- Escherichia coli (strain K12 / MC4100 / BW2952): luxS (C4ZYT7)
- Escherichia coli (strain K12): luxS (P45578)
- Escherichia coli (strain SE11): luxS (B6I678)
- Escherichia coli (strain SMS-3-5 / SECEC): luxS (B1LPG2)
- Escherichia coli (strain UTI89 / UPEC): luxS (Q1R809)
- Escherichia coli O127:H6 (strain E2348/69 / EPEC): luxS (B7UHB0)
- Escherichia coli O139:H28 (strain E24377A / ETEC): luxS (A7ZQC0)
- Escherichia coli O157:H7: luxS (Q8X902)
- Escherichia coli O157:H7 (strain EC4115 / EHEC): luxS (B5Z2A2)
- Escherichia coli O17:K52:H18 (strain UMN026 / ExPEC): luxS (B7N6S2)
- Escherichia coli O1:K1 / APEC: luxS (A1AEN2)
- Escherichia coli O45:K1 (strain S88 / ExPEC): luxS (B7MKG1)
- Escherichia coli O6:H1 (strain CFT073 / ATCC 700928 / UPEC): luxS (Q8FEP8)
- Escherichia coli O6:K15:H31 (strain 536 / UPEC): luxS (Q0TEI8)
- Escherichia coli O7:K1 (strain IAI39 / ExPEC): luxS (B7NSH2)
- Escherichia coli O8 (strain IAI1): luxS (B7M9C9)
- Escherichia coli O81 (strain ED1a): luxS (B7MYZ0)
- Escherichia coli O9:H4 (strain HS): luxS (A8A3G9)
- Escherichia fergusonii (strain ATCC 35469 / DSM 13698 / CCUG 18766 / IAM 14443 / JCM 21226 / LMG 7866 / NBRC 102419 / NCTC 12128 / CDC 0568-73): luxS (B7LVZ2)
- Exiguobacterium artemiae (strain DSM 17290 / CCUG 55495 / CIP 109462 / JCM 13490 / 255-15) (Exiguobacterium sibiricum): luxS (B1YKZ3)
- Finegoldia magna (strain ATCC 29328 / DSM 20472 / WAL 2508) (Peptostreptococcus magnus): luxS (B0S194)
- Geobacillus kaustophilus (strain HTA426): luxS (Q5KVY8)
- Geobacillus sp. (strain WCH70): luxS (C5D6T8)
- Geobacillus thermodenitrificans (strain NG80-2): luxS (A4IS03)
- Glaesserella parasuis serovar 5 (strain SH0165) (Haemophilus parasuis): luxS (B8F365)
- Haemophilus ducreyi (strain 35000HP / ATCC 700724): luxS (Q7VNV8)
- Haemophilus influenzae (strain 86-028NP): luxS (Q4QN52)
- Haemophilus influenzae (strain ATCC 51907 / DSM 11121 / KW20 / Rd): luxS (P44007)
- Haemophilus influenzae (strain PittEE): luxS (A5U9Z9)
- Haemophilus influenzae (strain PittGG): luxS (A5UH01)
- Halalkalibacterium halodurans (strain ATCC BAA-125 / DSM 18197 / FERM 7344 / JCM 9153 / C-125) (Bacillus halodurans): luxS (Q9K7K8)
- Halobacillus halophilus (strain ATCC 35676 / DSM 2266 / JCM 20832 / KCTC 3685 / LMG 17431 / NBRC 102448 / NCIMB 2269) (Sporosarcina halophila): luxS (I0JJR3)
- Helicobacter acinonychis (strain Sheeba): luxS (Q17VY9)
- Helicobacter hepaticus (strain ATCC 51449 / 3B1): luxS (Q7VJR7)
- Helicobacter pylori (strain ATCC 700392 / 26695) (Campylobacter pylori): luxS (O24931)
- Helicobacter pylori (strain DSM 105292 / G27): luxS (B5Z9N6)
- Helicobacter pylori (strain HPAG1): luxS (Q1CV50)
- Helicobacter pylori (strain J99 / ATCC 700824) (Campylobacter pylori J99): luxS (Q9ZMW8)
- Helicobacter pylori (strain P12): luxS (B6JPK6)
- Helicobacter pylori (strain Shi470): luxS (B2URT5)
- Histophilus somni (strain 129Pt) (Haemophilus somnus): luxS (Q0I202)
- Histophilus somni (strain 2336) (Haemophilus somnus): luxS (B0UVD9)
- Hydrogenovibrio crunogenus (strain DSM 25203 / XCL-2) (Thiomicrospira crunogena): luxS (Q31DQ6)
- Klebsiella variicola (strain 342) (Klebsiella pneumoniae): luxS (B5XVC4)
- Lacticaseibacillus casei (strain BL23) (Lactobacillus casei): luxS (B3WC53)
- Lacticaseibacillus paracasei (strain ATCC 334 / BCRC 17002 / CCUG 31169 / CIP 107868 / KCTC 3260 / NRRL B-441) (Lactobacillus paracasei): luxS (Q03B21)
- Lactiplantibacillus plantarum (strain ATCC BAA-793 / NCIMB 8826 / WCFS1) (Lactobacillus plantarum): luxS (Q88YI6)
- Lactobacillus acidophilus (strain ATCC 700396 / NCK56 / N2 / NCFM): luxS (Q5FK48)
- Lactobacillus delbrueckii subsp. bulgaricus (strain ATCC 11842 / DSM 20081 / BCRC 10696 / JCM 1002 / NBRC 13953 / NCIMB 11778 / NCTC 12712 / WDCM 00102 / Lb 14): luxS (Q1GC51)
- Lactobacillus delbrueckii subsp. bulgaricus (strain ATCC BAA-365 / Lb-18): luxS1 (Q04CP9), luxS2 (Q049W0)
- Lactobacillus gasseri (strain ATCC 33323 / DSM 20243 / BCRC 14619 / CIP 102991 / JCM 1131 / KCTC 3163 / NCIMB 11718 / NCTC 13722 / AM63): luxS (Q041B8)
- Lactobacillus helveticus (strain DPC 4571): luxS (A8YXQ1)
- Lactobacillus johnsonii (strain CNCM I-12250 / La1 / NCC 533): luxS (Q74HV0)
- Lactococcus lactis subsp. cremoris (strain MG1363): luxS (A2RHY8)
- Lactococcus lactis subsp. cremoris (strain SK11): luxS (Q032J0)
- Lactococcus lactis subsp. lactis (strain IL1403) (Streptococcus lactis): luxS (Q9CIU0)
- Leuconostoc citreum (strain KM20): luxS (B1MVP6)
- Leuconostoc mesenteroides subsp. mesenteroides (strain ATCC 8293 / DSM 20343 / BCRC 11652 / CCM 1803 / JCM 6124 / NCDO 523 / NBRC 100496 / NCIMB 8023 / NCTC 12954 / NRRL B-1118 / 37Y): luxS (Q03V83)
- Levilactobacillus brevis (strain ATCC 367 / BCRC 12310 / CIP 105137 / JCM 1170 / LMG 11437 / NCIMB 947 / NCTC 947) (Lactobacillus brevis): luxS (Q03TG6)
- Ligilactobacillus salivarius (strain UCC118) (Lactobacillus salivarius): luxS (Q1WT73)
- Limosilactobacillus fermentum (strain NBRC 3956 / LMG 18251) (Lactobacillus fermentum): luxS (B2GE54)
- Limosilactobacillus reuteri (Lactobacillus reuteri): luxS (Q5QHW1)
- Limosilactobacillus reuteri (strain DSM 20016) (Lactobacillus reuteri): luxS (A5VLV3)
- Limosilactobacillus reuteri subsp. reuteri (strain JCM 1112) (Lactobacillus reuteri): luxS (B2G970)
- Listeria innocua serovar 6a (strain ATCC BAA-680 / CLIP 11262): luxS (Q92C64)
- Listeria monocytogenes serotype 4a (strain HCC23): luxS (B8DG43)
- Listeria monocytogenes serotype 4b (strain CLIP80459): luxS (C1L2J6)
- Listeria monocytogenes serotype 4b (strain F2365): luxS (Q720D3)
- Listeria monocytogenes serovar 1/2a (strain ATCC BAA-679 / EGD-e): luxS (Q8Y7I9)
- Listeria welshimeri serovar 6b (strain ATCC 35897 / DSM 20650 / CCUG 15529 / CIP 8149 / NCTC 11857 / SLCC 5334 / V8): luxS (A0AI91)
- Macrococcoides caseolyticum (strain JCSC5402) (Macrococcus caseolyticus): luxS (B9E8I0)
- Mannheimia succiniciproducens (strain KCTC 0769BP / MBEL55E): luxS (Q65VI4)
- Maridesulfovibrio salexigens (strain ATCC 14822 / DSM 2638 / NCIMB 8403 / VKM B-1763) (Desulfovibrio salexigens): luxS (C6BU86)
- Marinomonas sp. (strain MWYL1): luxS (A6VUX4)
- Neisseria gonorrhoeae (strain ATCC 700825 / FA 1090): luxS (Q5F534)
- Neisseria gonorrhoeae (strain NCCP11945): luxS (B4RRB0)
- Neisseria meningitidis serogroup A / serotype 4A (strain DSM 15465 / Z2491): luxS (Q9JWB0)
- Neisseria meningitidis serogroup B (strain ATCC BAA-335 / MC58): luxS (Q9JXL8)
- Neisseria meningitidis serogroup C (strain 053442): luxS (A9M0P7)
- Neisseria meningitidis serogroup C / serotype 2a (strain ATCC 700532 / DSM 15464 / FAM18): luxS (A1KW60)
- Oceanobacillus iheyensis (strain DSM 14371 / CIP 107618 / JCM 11309 / KCTC 3954 / HTE831): luxS (Q8CUK0)
- Oenococcus oeni (strain ATCC BAA-331 / PSU-1): luxS (Q04DQ5)
- Pasteurella multocida (strain Pm70): luxS (P57901)
- Pectobacterium atrosepticum (strain SCRI 1043 / ATCC BAA-672) (Erwinia carotovora subsp. atroseptica): luxS (Q6D1T5)
- Pectobacterium carotovorum subsp. carotovorum (strain PC1): luxS (C6DCQ4)
- Pediococcus pentosaceus (strain ATCC 25745 / CCUG 21536 / LMG 10740 / 183-1w): luxS (Q03DR3)
- Phocaeicola vulgatus (strain ATCC 8482 / DSM 1447 / JCM 5826 / CCUG 4940 / NBRC 14291 / NCTC 11154) (Bacteroides vulgatus): luxS (A6KYS6)
- Photobacterium profundum (strain SS9): luxS (Q6LMV3)
- Photorhabdus laumondii subsp. laumondii (strain DSM 15139 / CIP 105565 / TT01) (Photorhabdus luminescens subsp. laumondii): luxS (Q8KM01)
- Porphyromonas gingivalis (strain ATCC 33277 / DSM 20709 / CIP 103683 / JCM 12257 / NCTC 11834 / 2561): luxS (B2RKU8)
- Porphyromonas gingivalis (strain ATCC BAA-308 / W83): luxS (Q7MWT9)
- Proteus mirabilis: luxS (Q93LC7)
- Proteus mirabilis (strain HI4320): luxS (B4EUW0)
- Psychromonas ingrahamii (strain DSM 17664 / CCUG 51855 / 37): luxS (A1SZZ2)
- Salmonella agona (strain SL483): luxS (B5F345)
- Salmonella arizonae (strain ATCC BAA-731 / CDC346-86 / RSK2980): luxS (A9MFZ6)
- Salmonella choleraesuis (strain SC-B67): luxS (Q57KV4)
- Salmonella dublin (strain CT_02021853): luxS (B5FSX3)
- Salmonella enteritidis PT4 (strain P125109): luxS (B5QV71)
- Salmonella gallinarum (strain 287/91 / NCTC 13346): luxS (B5RDE7)
- Salmonella heidelberg (strain SL476): luxS (B4TF05)
- Salmonella newport (strain SL254): luxS (B4T393)
- Salmonella paratyphi A (strain AKU_12601): luxS (B5BEN0)
- Salmonella paratyphi A (strain ATCC 9150 / SARB42): luxS (Q5PF11)
- Salmonella paratyphi C (strain RKS4594): luxS (C0PWL6)
- Salmonella schwarzengrund (strain CVM19633): luxS (B4TSZ9)
- Salmonella typhi: luxS (Q8Z4D7)
- Salmonella typhimurium (strain LT2 / SGSC1412 / ATCC 700720): luxS (Q9L4T0)
- Serratia marcescens: luxS (Q684Q1)
- Serratia proteamaculans (strain 568): luxS (A8GA14)
- Shewanella amazonensis (strain ATCC BAA-1098 / SB2B): luxS (A1S8N7)
- Shewanella baltica (strain OS155 / ATCC BAA-1091): luxS (A3D134)
- Shewanella baltica (strain OS185): luxS (A6WRX8)
- Shewanella baltica (strain OS195): luxS (A9L0U6)
- Shewanella baltica (strain OS223): luxS (B8EC51)
- Shewanella denitrificans (strain OS217 / ATCC BAA-1090 / DSM 15013): luxS (Q12QK7)
- Shewanella frigidimarina (strain NCIMB 400): luxS (Q086L5)
- Shewanella halifaxensis (strain HAW-EB4): luxS (B0TR04)
- Shewanella loihica (strain ATCC BAA-1088 / PV-4): luxS (A3QH00)
- Shewanella oneidensis (strain ATCC 700550 / JCM 31522 / CIP 106686 / LMG 19005 / NCIMB 14063 / MR-1): luxS (Q8EHW1)
- Shewanella pealeana (strain ATCC 700345 / ANG-SQ1): luxS (A8H783)
- Shewanella piezotolerans (strain WP3 / JCM 13877): luxS (B8CKC3)
- Shewanella putrefaciens (strain CN-32 / ATCC BAA-453): luxS (A4Y3Y4)
- Shewanella sediminis (strain HAW-EB3): luxS (A8FYW3)
- Shewanella sp. (strain ANA-3): luxS (A0KTQ2)
- Shewanella sp. (strain MR-4): luxS (Q0HLQ3)
- Shewanella sp. (strain MR-7): luxS (Q0HY34)
- Shewanella sp. (strain W3-18-1): luxS (A1RN08)
- Shewanella woodyi (strain ATCC 51908 / MS32): luxS (B1KD47)
- Shigella boydii serotype 18 (strain CDC 3083-94 / BS512): luxS (B2U054)
- Shigella boydii serotype 4 (strain Sb227): luxS (Q31X57)
- Shigella dysenteriae serotype 1 (strain Sd197): luxS (Q32CN6)
- Shigella flexneri: luxS (Q83JZ4)
- Shigella flexneri serotype 5b (strain 8401): luxS (Q0T1B8)
- Shigella sonnei (strain Ss046): luxS (Q3YYH1)
- Shouchella clausii (strain KSM-K16) (Alkalihalobacillus clausii): luxS (Q5WDW1)
- Sodalis glossinidius (strain morsitans): luxS (Q2NVK8)
- Staphylococcus aureus (strain COL): luxS (Q5HE66)
- Staphylococcus aureus (strain JH1): luxS (A6U3L9)
- Staphylococcus aureus (strain JH9): luxS (A5IUS9)
- Staphylococcus aureus (strain MRSA252): luxS (Q6GEU1)
- Staphylococcus aureus (strain MSSA476): luxS (Q6G7H6)
- Staphylococcus aureus (strain MW2): luxS (P65331)
- Staphylococcus aureus (strain Mu3 / ATCC 700698): luxS (A7X4Y8)
- Staphylococcus aureus (strain Mu50 / ATCC 700699): luxS (P65329)
- Staphylococcus aureus (strain N315): luxS (P65330)
- Staphylococcus aureus (strain NCTC 8325 / PS 47): luxS (Q2FWC3)
- Staphylococcus aureus (strain Newman): luxS (A6QIX8)
- Staphylococcus aureus (strain USA300 / TCH1516): luxS (A8YYA0)
- Staphylococcus aureus (strain USA300): luxS (Q2FEZ4)
- Staphylococcus aureus (strain bovine RF122 / ET3-1): luxS (Q2YUL9)
- Staphylococcus carnosus (strain TM300): luxS (B9DMC0)
- Staphylococcus epidermidis (strain ATCC 12228 / FDA PCI 1200): luxS (Q8CNI0)
- Staphylococcus epidermidis (strain ATCC 35984 / DSM 28319 / BCRC 17069 / CCUG 31568 / BM 3577 / RP62A): luxS (Q5HM88)
- Staphylococcus haemolyticus (strain JCSC1435): luxS (Q4L815)
- Staphylococcus saprophyticus subsp. saprophyticus (strain ATCC 15305 / DSM 20229 / NCIMB 8711 / NCTC 7292 / S-41): luxS (Q49Z80)
- Streptococcus agalactiae serotype III (strain NEM316): luxS (P65332)
- Streptococcus agalactiae serotype Ia (strain ATCC 27591 / A909 / CDC SS700): luxS (Q3K375)
- Streptococcus agalactiae serotype V (strain ATCC BAA-611 / 2603 V/R): luxS (P65333)
- Streptococcus equi subsp. equi (strain 4047): luxS (C0M785)
- Streptococcus equi subsp. zooepidemicus (strain H70): luxS (C0MH25)
- Streptococcus gordonii (strain Challis / ATCC 35105 / BCRC 15272 / CH1 / DL1 / V288): luxS (Q8KQK6)
- Streptococcus mutans serotype c (strain ATCC 700610 / UA159): luxS (Q8DVK8)
- Streptococcus pneumoniae (strain 70585): luxS (C1CBB9)
- Streptococcus pneumoniae (strain ATCC 700669 / Spain 23F-1): luxS (B8ZL57)
- Streptococcus pneumoniae (strain ATCC BAA-255 / R6): luxS (P65335)
- Streptococcus pneumoniae (strain CGSP14): luxS (B2ISQ8)
- Streptococcus pneumoniae (strain Hungary19A-6): luxS (B1I959)
- Streptococcus pneumoniae (strain JJA): luxS (C1CCB3)
- Streptococcus pneumoniae (strain P1031): luxS (C1CIK5)
- Streptococcus pneumoniae (strain Taiwan19F-14): luxS (C1CPL5)
- Streptococcus pneumoniae serotype 19F (strain G54): luxS (B5E784)
- Streptococcus pneumoniae serotype 2 (strain D39 / NCTC 7466): luxS (Q04MC2)
- Streptococcus pneumoniae serotype 4 (strain ATCC BAA-334 / TIGR4): luxS (P65334)
- Streptococcus pyogenes: luxS (P0C0C7)
- Streptococcus pyogenes serotype M1: luxS (P0C0C8)
- Streptococcus pyogenes serotype M12 (strain MGAS2096): luxS (Q1JAI5)
- Streptococcus pyogenes serotype M12 (strain MGAS9429): luxS (Q1JKN7)
- Streptococcus pyogenes serotype M18 (strain MGAS8232): luxS (P0A3P9)
- Streptococcus pyogenes serotype M2 (strain MGAS10270): luxS (Q1JFM8)
- Streptococcus pyogenes serotype M28 (strain MGAS6180): luxS (Q48S10)
- Streptococcus pyogenes serotype M3 (strain ATCC BAA-595 / MGAS315): luxS (P0DC26)
- Streptococcus pyogenes serotype M3 (strain SSI-1): luxS (P0DC27)
- Streptococcus pyogenes serotype M4 (strain MGAS10750): luxS (Q1J5H8)
- Streptococcus pyogenes serotype M49 (strain NZ131): luxS (B5XMJ4)
- Streptococcus pyogenes serotype M5 (strain Manfredo): luxS (A2RD59)
- Streptococcus pyogenes serotype M6 (strain ATCC BAA-946 / MGAS10394): luxS (Q5XAN3)
- Streptococcus sanguinis (strain SK36): luxS (A3CPX9)
- Streptococcus suis (strain 05ZYH33): luxS (A4VTE8)
- Streptococcus suis (strain 98HAH33): luxS (A4VZM6)
- Streptococcus thermophilus (strain ATCC BAA-250 / LMG 18311): luxS (Q5M5R0)
- Streptococcus thermophilus (strain ATCC BAA-491 / LMD-9): luxS (Q03M44)
- Streptococcus thermophilus (strain CNRZ 1066): luxS (Q5M173)
- Streptococcus uberis (strain ATCC BAA-854 / 0140J): luxS (B9DV56)
- Sulfurimonas denitrificans (strain ATCC 33889 / DSM 1251) (Thiomicrospira denitrificans (strain ATCC 33889 / DSM 1251)): luxS (Q30P69)
- Sulfurovum sp. (strain NBC37-1): luxS (A6Q6Q3)
- Thermus thermophilus (strain ATCC 27634 / DSM 579 / HB8): luxS (Q5SI29)
- Thermus thermophilus (strain ATCC BAA-163 / DSM 7039 / HB27): luxS (Q72IE6)
- Tolumonas auensis (strain DSM 9187 / NBRC 110442 / TA 4): luxS (C4LCK3)
- Vibrio alginolyticus: luxS (Q6TP45)
- Vibrio atlanticus (strain LGP32) (Vibrio splendidus (strain Mel32)): luxS (B7VK33)
- Vibrio campbellii (strain ATCC BAA-1116): luxS (Q9Z5X1)
- Vibrio cholerae serotype O1 (strain ATCC 39315 / El Tor Inaba N16961): luxS (Q9KUG4)
- Vibrio cholerae serotype O1 (strain ATCC 39541 / Classical Ogawa 395 / O395): luxS (A5F9A3)
- Vibrio cholerae serotype O1 (strain M66-2): luxS (C3LS47)
- Vibrio parahaemolyticus serotype O3:K6 (strain RIMD 2210633): luxS (Q87LS4)
- Vibrio vulnificus (strain CMCP6): luxS (Q9AHK1)
- Vibrio vulnificus (strain YJ016): luxS (Q7MHS7)
- Wolinella succinogenes (strain ATCC 29543 / DSM 1740 / CCUG 13145 / JCM 31913 / LMG 7466 / NCTC 11488 / FDC 602W) (Vibrio succinogenes): luxS (Q7MQP3)
- Yersinia enterocolitica serotype O:8 / biotype 1B (strain NCTC 13174 / 8081): luxS (A1JK16)
- Yersinia pestis: luxS (Q8ZBU3)
- Yersinia pestis (strain Pestoides F): luxS (A4TQ57)
- Yersinia pestis bv. Antiqua (strain Angola): luxS (A9R0V3)
- Yersinia pestis bv. Antiqua (strain Antiqua): luxS (Q1C416)
- Yersinia pestis bv. Antiqua (strain Nepal516): luxS (Q1CLK4)
- Yersinia pseudotuberculosis serotype I (strain IP32953): luxS (Q66E63)
- Yersinia pseudotuberculosis serotype IB (strain PB1/+): luxS (B2K5Y4)
- Yersinia pseudotuberculosis serotype O:1b (strain IP 31758): luxS (A7FLR2)
- Yersinia pseudotuberculosis serotype O:3 (strain YPIII): luxS (B1JJ95)
